T Cell Receptor Signaling (SBML model, repository sybila/biodivine-boolean-models) (part 1 of 3)

Publication: PMID 17722974

Cellular decisions are determined by complex molecular interaction networks. Large-scale signaling networks are currently being reconstructed, but the kinetic parameters and quantitative data that would allow for dynamic modeling are still scarce. Therefore, computational studies based upon the structure of these networks are of great interest. Here, a methodology relying on a logical formalism is applied to the functional analysis of the complex signaling network governing the activation of T cells via the T cell receptor, the CD4/CD8 co-receptors, and the accessory signaling receptor CD28. Our large-scale Boolean model, which comprises 94 nodes and 123 interactions and is based upon well-established qualitative knowledge from primary T cells, reveals important structural features (e.g., feedback loops and network-wide dependencies) and recapitulates the global behavior of this network for an array of published data on T cell activation in wild-type and knock-out conditions. More importantly, the model predicted unexpected signaling events after antibody-mediated perturbation of CD28 and after genetic knockout of the kinase Fyn that were subsequently experimentally validated. Finally, we show that the logical model reveals key elements and potential failure modes in network functioning and provides candidates for missing links. In summary, our large-scale logical model for T cell activation proved to be a promising in silico tool, and it inspires immunologists to ask new questions. We think that it holds valuable potential in foreseeing the effects of drugs and network modifications.

Compartments: extracellular; cytosol

Species
- cd4: symbol S_5; in extracellular; fixed. External node of the T Cell Receptor Signaling (2007) paper.
- lckr_input: symbol S_10; in extracellular; fixed. External node of the T Cell Receptor Signaling (2007) paper.
- unknown_input: symbol S_15; in extracellular; fixed. External node of the T Cell Receptor Signaling (2007) paper.
- tcrlig_input: symbol S_26; in extracellular; fixed. External node of the T Cell Receptor Signaling (2007) paper.
- cd28_input: symbol S_30; in extracellular; fixed. External node of the T Cell Receptor Signaling (2007) paper.
- unknown_input3: symbol S_33; in extracellular; fixed. External node of the T Cell Receptor Signaling (2007) paper.
- unknown_input2: symbol S_66; in extracellular; fixed. External node of the T Cell Receptor Signaling (2007) paper.
- jnk: symbol S_1; in cytosol; initial 0; levels 0-1. MAPK8 = mitogen-activated protein kinase 8 UniProt ID: P45983 Gene Name: MAPK8 Gene ID: 5599 MAPK9 = mitogen-activated protein kinase 9
- ccblp2: symbol S_2; in cytosol; initial 0; levels 0-1. Recommended name: E3 ubiquitin-protein ligase CBL
- bad: symbol S_3; in cytosol; initial 0; levels 0-1. Bcl2 antagonist of cell death Uniprot ID: Q92934 Gene Name: BAD Gene ID: 572
- csk: symbol S_4; in cytosol; initial 0; levels 0-1. c-src tyrosine kinase UniProt ID: P41240
- rasgrp: symbol S_6; in cytosol; initial 0; levels 0-1. RAS guanyl-releasing protein 1 UniProt ID: O95267
- mkk4: symbol S_7; in cytosol; initial 0; levels 0-1. Dual specificity mitogen-activated protein kinase kinase 4 UniProt ID: P45985
- cabin1: symbol S_8; in cytosol; initial 0; levels 0-1. Calcineurin-binding protein cabin-1 UniProt ID: Q9Y6J0
- gab2: symbol S_9; in cytosol; initial 0; levels 0-1. GRB2-associated-binding protein 2 UniProt ID: Q9UQC2
- gadd45: symbol S_11; in cytosol; initial 0; levels 0-1. Growth arrest and DNA damage-inducible protein GADD45 alpha UniProt ID: P24522
- ikkab: symbol S_12; in cytosol; initial 0; levels 0-1. Represents kinase subunits alpha and beta: Inhibitor of nuclear factor kappa-B kinase subunit alpha, UniProt ID: O15111 Inhibitor of nuclear factor kappa-B
- ip3: symbol S_13; in cytosol; initial 0; levels 0-1. Inositol 1,4,5-trisphosphate Gene Name: IP3 Gene ID: 24019742
- card11: symbol S_14; in cytosol; initial 0; levels 0-1. Caspase recruitment domain-containing protein 11 UniProt ID: Q9BXL7
- zap70: symbol S_16; in cytosol; initial 0; levels 0-1. zeta-chain (TCR) associated protein kinase 70kDa
- ap1: symbol S_17; in cytosol; initial 0; levels 0-1. AP-1 complex subunit gamma-1 UniProt ID: O43747 Gene Name: JUN Gene ID: 3725
- gsk3: symbol S_18; in cytosol; initial 0; levels 0-1. Glycogen synthase kinase 3 Either:
- rsk: symbol S_19; in cytosol; initial 0; levels 0-1. RPS6KA1 = ribosomal protein S6 kinase, 90kDa, polypeptide 1 UniProt ID: Q15418 Gene Name: RPS6KA1 Gene ID: 6195 RPS6KA2 = ribosomal protein S6 kinase, 90kDa, polypeptide 2
- lat: symbol S_20; in cytosol; initial 0; levels 0-1. Linker for Activation of T-cells UniProt ID: O43561 Gene Name: LAT Gene ID: 27040
- ccblp1: symbol S_21; in cytosol; initial 0; levels 0-1. Recommended name: E3 ubiquitin-protein ligase CBL
- calpr1: symbol S_22; in cytosol; initial 0; levels 0-1
- pag: symbol S_23; in cytosol; initial 0; levels 0-1. phosphoprotein associated with glycosphingolipid microdomains
- gap: symbol S_24; in cytosol; initial 0; levels 0-1. GTPase-activating protein 1 (GAP1) [fruit fly] UniProt ID: P48423 Gene Name: gap1
- akap79: symbol S_25; in cytosol; initial 0; levels 0-1
- cblb: symbol S_27; in cytosol; initial 0; levels 0-1. E3 ubiquitin-protein ligase CBL-B UniProt ID: Q13191 Gene Name: CBLB Gene ID: 868
- p38: symbol S_28; in cytosol; initial 0; levels 0-1. MAPK11 = mitogen-activated protein kinase 11 UniProt ID: Q15759 Gene Name: MAPK11
- ikkg: symbol S_29; in cytosol; initial 0; levels 0-1. Recommended name: NF-kappa-B essential modulator
- plcga: symbol S_31; in cytosol; initial 0; levels 0-1. 1-phosphatidylinositol 4,5-bisphosphate phosphodiesterase gamma-1 UniProt ID: P19174 In this model, represents&nb
- calcin: symbol S_32; in cytosol; initial 0; levels 0-1. Calcineurin Heterodimer composed of one catalytic subunit and one regulatory subunit.
- creb: symbol S_34; in cytosol; initial 0; levels 0-1. cAMP responsive element binding protein 1 Cyclic AMP-responsive element-binding protein 1 UniProt ID: P16220 Gene Name: CREB1
- camk4: symbol S_35; in cytosol; initial 0; levels 0-1. Calcium/calmodulin-dependent protein kinase type IV UniProt ID: Q16566
- ca: symbol S_36; in cytosol; initial 0; levels 0-1. Calcium Ion PubChem ID:
- p27k: symbol S_37; in cytosol; initial 0; levels 0-1. Cyclin-dependent kinase inhibitor 1B UniProt ID: P46527
- shp1: symbol S_38; in cytosol; initial 0; levels 0-1. Recommended name: Tyrosine-protein phosphatase non-receptor type 6
- nfat: symbol S_39; in cytosol; initial 0; levels 0-1. nuclear factor of activated T-cells, cytoplasmic, calcineurin-dependent (NFAT homolog)
- cdc42: symbol S_40; in cytosol; initial 0; levels 0-1. cell division cycle 42 (GTP binding protein, 25kDa)
- cyc1: symbol S_41; in cytosol; initial 0; levels 0-1. Cytochrome c1, heme protein, mitochondrial UniProt ID: P08574
- rac1p1: symbol S_42; in cytosol; initial 0; levels 0-1. Ras-related C3 botulinum toxin substrate 1 UniProt ID: P63000 In this model, rac1p1 represents a
- pkb: symbol S_43; in cytosol; initial 0; levels 0-1. Uniprot ID: P31749
- lckp1: symbol S_44; in cytosol; initial 0; levels 0-1. This node indicates a CD4-dependent pool of lck. [1] Tyrosine-protein kinase Lck
- Dummy: symbol S_45; in cytosol; initial 0; levels 0-1
- jun: symbol S_46; in cytosol; initial 0; levels 0-1. Transcription factor AP-1, jun proto-oncogene UniProt ID: P05412 Gene Name: JUN Gene ID: 3725
- p70s: symbol S_47; in cytosol; initial 0; levels 0-1. Ribosomal protein S6 kinase, 70kDa, polypeptide 1 UniProt ID: P23443
- p21c: symbol S_48; in cytosol; initial 0; levels 0-1. Cyclin-dependent kinase inhibitor 1 UniProt ID: P38936
- mek: symbol S_49; in cytosol; initial 0; levels 0-1. mitogen-activated protein kinase kinase 1 MAP2K5: UniProt Accession ID: Q13163 MAP2K6: UniProt Accession ID: P52564 MAP2K3: UniProt Accession ID: P467
- lckr: symbol S_50; in cytosol; initial 0; levels 0-1. This node indicates a reservoir pool of lck. In the case where two pools of a molecule were considered, a?reservoir? was included which was required for both pools. This allows to perform a simultaneous knock-out of both pools. [1].
- lckp2: symbol S_51; in cytosol; initial 0; levels 0-1. This node indicates a CD28/TCR-dependent pool of lck [1]. Tyrosine-protein kinase Lck
- xx: symbol S_52; in cytosol; initial 0; levels 0-1. Yet unidentified kinase known to be activated by cdc28 and to activate vav1 [1].